Box C/D snoRNA-guided RNP methyltransferase complex, FBL variant
Organism: Homo sapiens
Complex Portal accession: CPX-26423
Also called: FBL-Methyltransferase complex; FBL-RNP complex; 2'-O-methyltransferase fibrillarin complex
Assembly: Heteroheptamer

Small nucleolar RNA (snoRNA) dependent 2'-O-methyltransferase complex. Upon forming a snoRNP complex with a box C/D snoRNA and other core proteins, FBL transfers a methyl group to the 2'-hydroxyl of the ribose moiety in substrate RNAs. Complex plays a role in pre-rRNA cleavage and in 2'-O-methylation of nucleotides at specific positions in rRNAs, snoRNAs, and other RNAs during maturation. FBL is enriched in the nucleolus' dense fibrillar center where it participates in pre-rRNA processing by mediating 2'-O-methylation modifications.

Properties: The 70-120 nucleotides long snoRNAs box C/D core motifs are evolutionarily conserved sequence elements (RUGAUGA/CUGA) brought close together by short stems to form a hairpin shape with a large internal loop. Box C/D snoRNAs form a kink-turn secondary structure motif with a 7-21 nucleotide guide region upstream of the D box that is complementary to target RNAs. Complex formation begins with snoRNA's kink-turn's interaction with SNU13, leading to a structure that helps position the snoRNA in an active conformation and attracts snoRNP proteins, FBL and NOP58, followed by NOP56. NOP56 and NOP58 are paralogous proteins that contain NOP and coiled-coil (CC) domains which bind to to 15.5K-box C/D snoRNA complexes via the NOP domain], while their coiled coil domains enable heterodimerization n. The NOP56 and NOP58 N-terminal domains each recruit one copy of fibrillarin to the snoRNP complex. The RNA component of the complex functions in substrate binding by base pairing with the target site and also acting as a scaffold to coordinate the organization of the complex.

Gene Ontology: rRNA methyltransferase activity (GO:0008649); box C/D methylation guide snoRNP complex (GO:0031428); O-methyltransferase activity (GO:0008171); rRNA 2'-O-methylation (GO:0000451); mRNA modification (GO:0016556); nucleolus (GO:0005730)

Components:
- C/D box small nucleolar RNA (CHEBI:133335)
- S-adenosyl-L-methioninate (CHEBI:67040)
- NOP56 (Nucleolar protein 56, UniProt O00567), 1 copy
- FBL (rRNA 2'-O-methyltransferase fibrillarin, UniProt P22087), 2 copies
- SNU13 (NHP2-like protein 1, UniProt P55769), 2 copies
- NOP58 (Nucleolar protein 58, UniProt Q9Y2X3), 1 copy

EC: 2.1.1
Rhea reactions: RHEA:63088, RHEA:48628, RHEA:50904
Evidence: biological system reconstruction evidence based on inference from background scientific knowledge used in manual assertion (ECO:0005547)
References: PMID 39570315, PMID 12007400, PMID 36741964, PMID 39000310